RHEA:10184: 3-oxoadipate enol-lactonase

Enzyme classification: EC 3.1.1.24, 3-oxoadipate enol-lactonase
Equation: (4,5-dihydro-5-oxofuran-2-yl)-acetate + H2O = 3-oxoadipate + H(+)
Left side:
- (4,5-dihydro-5-oxofuran-2-yl)-acetate [5-oxo-4,5-dihydro-2-furylacetate]: CHEBI:58425; formula C6H5O4, charge -1; SMILES O=C([O-])CC1=CCC(=O)O1
- H2O [water]: CHEBI:15377; formula H2O, charge 0; SMILES O
Right side:
- 3-oxoadipate [3-oxoadipate(2−)]: CHEBI:15775; formula C6H6O5, charge -2; SMILES O=C([O-])CCC(=O)CC(=O)[O-]
- H(+) [hydron]: CHEBI:15378; formula H, charge 1; SMILES [H+]
Reaction SMILES (left to right): O=C([O-])CC1=CCC(=O)O1.[H]O[H]>>O=C([O-])CCC(=O)CC(=O)[O-].[H+]
Status: approved, chemically balanced.
Gene Ontology function: GO:0047570 3-oxoadipate enol-lactonase activity
Cross-references: MetaCyc 3-OXOADIPATE-ENOL-LACTONASE-RXN; KEGG R02991
Comment: "Evidence for two uptake systems in Rhizobium leguminosarum for hydroxy-aromatic compounds metabolized by the 3-oxoadipate pathway". Wong, C.M.; Dilworth, M.J.; Glenn, A.R.; Arch. Microbiol. 156, 385-391 (1991)

Enzymes curated in Swiss-Prot (3 proteins, 2 organisms):
- Rhodococcus jostii (strain RHA1): pcaL, Bifunctional 3-oxoadipate enol-lactone hydrolase/4-carboxymuconolactone decarboxylase (C0HMM1; physiological direction left-to-right; experimental; PMID:25558786)
- Acinetobacter baylyi (strain ATCC 33305 / BD413 / ADP1): catD, 3-oxoadipate enol-lactonase 2 (P00632); pcaD, 3-oxoadipate enol-lactonase 1 (Q59093)

Literature: PMID:9495744
